Hydroperoxy eicosatetraenoic acid biosynthesis in Bos taurus (Bovine)

Class: Lipid metabolism

Member: Polyunsaturated fatty acid lipoxygenase ALOX15, gene ALOX15, UniProt P27479, EC 1.13.11.31, 1.13.11.33, 1.13.11.-, 1.13.11.12
  (5Z,8Z,11Z,14Z)-eicosatetraenoate + O2 = (12S)-hydroperoxy-(5Z,8Z,10E,14Z)-eicosatetraenoate [RHEA:10428] PMID:1539676
  (5Z,8Z,11Z,14Z)-eicosatetraenoate + O2 = (15S)-hydroperoxy-(5Z,8Z,11Z,13E)-eicosatetraenoate [RHEA:16869] PMID:1539676
  (9Z,12Z)-octadecadienoate + O2 => (13S)-hydroperoxy-(9Z,11E)-octadecadienoate [RHEA:22780]
  (5Z,8Z,11Z,14Z)-eicosatetraenoate + 2 O2 => (14R,15S)-dihydroperoxy-(5Z,8Z,10E,12E)-eicosatetraenoate [RHEA:50928]
  (5Z,8Z,11Z,14Z)-eicosatetraenoate + 2 O2 => (8S,15S)-dihydroperoxy-(5Z,9E,11Z,13E)-eicosatetraenoate [RHEA:50924]
  (14S,15R)-epoxy-(5Z,8Z,11Z)-eicosatrienoate + O2 => (8S)-hydroperoxy-(14S,15R)-epoxy-(5Z,9E,11Z)-eicosatrienoate [RHEA:50288]
  (14S,15R)-epoxy-(5Z,8Z,11Z)-eicosatrienoate + O2 => (12S)-hydroperoxy-(14S,15R)-epoxy-(5Z,8Z,10E)-eicosatrienoate [RHEA:50284]
  (14R,15S)-epoxy-(5Z,8Z,11Z)-eicosatrienoate + O2 => (5S)-hydroperoxy-(14R,15S)-epoxy-(6E,8Z,11Z)-eicosatrienoate [RHEA:50280]
  (14R,15S)-epoxy-(5Z,8Z,11Z)-eicosatrienoate + O2 => (12S)-hydroperoxy-(14R,15S)-epoxy-(5Z,8Z,10E)-eicosatrienoate [RHEA:50276]
  (15R)-hydroperoxy-(5Z,8Z,11Z,13E)-eicosatetraenoate => 15-oxo-(5Z,8Z,11Z,13E)-eicosatetraenoate + H2O [RHEA:50152]
  (15S)-hydroperoxy-(5Z,8Z,11Z,13E)-eicosatetraenoate => (14S,15S)-epoxy-(5Z,8Z,10E,12E)-eicosatetraenoate + H2O [RHEA:50140]
  (12S)-hydroperoxy-(5Z,8Z,10E,14Z)-eicosatetraenoate => (8S)-hydroxy-(11S,12S)-epoxy-(5Z,9E,14Z)-eicosatrienoate [RHEA:50216]
  (4Z,7Z,10Z,13Z,16Z)-docosapentaenoate + O2 => 14-hydroperoxy-(4Z,7Z,10Z,12E,16Z)-docosapentaenoate [RHEA:50824]
  (7Z,10Z,13Z,16Z,19Z)-docosapentaenoate + O2 => 14-hydroperoxy-(7Z,10Z,12E,16Z,19Z)-docosapentaenoate [RHEA:50836]
  (4Z,7Z,10Z,13Z,16Z,19Z)-docosahexaenoate + O2 => (14S)-hydroperoxy-(4Z,7Z,10Z,12E,16Z,19Z)-docosahexaenoate [RHEA:41332]
  (4Z,7Z,10Z,13Z,16Z,19Z)-docosahexaenoate + O2 => (17S)-hydroperoxy-(4Z,7Z,10Z,13Z,15E,19Z)-docosahexaenoate [RHEA:50840]
  (7S)-hydroperoxy-(4Z,8E,10Z,13Z,16Z,19Z)-docosahexaenoate + O2 => (7S,14S)-dihydroperoxy-(4Z,8E,10Z,12E,16Z,19Z)-docosahexaenoate [RHEA:64724]
  (7S)-hydroperoxy-(4Z,8E,10Z,13Z,16Z,19Z)-docosahexaenoate + O2 => (7S,17S)-dihydroperoxy-(4Z,8E,10Z,13Z,15E,19Z)-docosahexaenoate [RHEA:64728]
  (4Z,7Z,10Z,13Z,16Z,19Z)-docosahexaenoate + O2 => (11S)-hydroperoxy-(4Z,7Z,9E,13Z,16Z,19Z)-docosahexaenoate [RHEA:64732]
  N-(5Z,8Z,11Z,14Z)-eicosatetraenoyl-taurine + O2 => N-(12S)-hydroperoxy-(5Z,8Z,10E,14Z)-eicosatetraenoyl-taurine [RHEA:50160]
  N-(5Z,8Z,11Z,14Z)-eicosatetraenoyl-gamma-aminobutanoate + O2 => N-(12S)-hydroperoxy-(5Z,8Z,10E,14Z)-eicosatetraenoyl-gamma-aminobutanoate [RHEA:50176]
  N-(5Z,8Z,11Z,14Z)-eicosatetraenoyl-glycine + O2 => N-(12S)-hydroperoxy-(5Z,8Z,10E,14Z)-eicosatetraenoyl-glycine [RHEA:50168]
  N-(5Z,8Z,11Z,14Z)-eicosatetraenoyl-L-alanine + O2 => N-(12S)-hydroperoxy-(5Z,8Z,10E,14Z)-eicosatetraenoyl-alanine [RHEA:50172]
  N-(5Z,8Z,11Z,14Z)-eicosatetraenoyl-taurine + O2 => N-(15S)-hydroperoxy-(5Z,8Z,11Z,13E)-eicosatetraenoyl-taurine [RHEA:50156]
  N-(5Z,8Z,11Z,14Z)-eicosatetraenoyl-gamma-aminobutanoate + O2 => N-(15S)-hydroperoxy-(5Z,8Z,11Z,13E)-eicosatetraenoyl-gamma-aminobutanoate [RHEA:50180]
  N-(5Z,8Z,11Z,14Z)-eicosatetraenoyl-glycine + O2 => N-(15S)-hydroperoxy-(5Z,8Z,11Z,13E)-eicosatetraenoyl-glycine [RHEA:50188]
  N-(5Z,8Z,11Z,14Z)-eicosatetraenoyl-L-alanine + O2 => N-(15S)-hydroperoxy-(5Z,8Z,11Z,13E)-eicosatetraenoyl-alanine [RHEA:50184]
  Cofactors: Fe cation
  Location: Cytoplasm, cytosol. Cell membrane; Peripheral membrane protein. Lipid droplet
  Evidence for the pathway: experimental (PMID:1539676)
